Pathway: L-lysine biosynthesis via DAP pathway
Organism: Elusimicrobium minutum (strain Pei191)

Class: Amino-acid biosynthesis

Sub-pathway: DL-2,6-diaminopimelate from LL-2,6-diaminopimelate
Step 1 of 1: Diaminopimelate epimerase, gene dapF (Emin_1015), UniProt B2KDH2, EC 5.1.1.7
  (2S,6S)-2,6-diaminopimelate = meso-2,6-diaminopimelate [RHEA:15393]
  Location: Cytoplasm
  Evidence for the pathway: by sequence model
